MNXR137138: Carbon transport via proton antiport

Reaction: PMF [side 1] + Carbon [side 2] = PMF [side 2] + Carbon [side 1]
Mass and charge balanced. Transport between compartments.

The same reaction in each source database:
- ModelSEED rxn12631 (Carbon transport via proton antiport): H+ [inside] + C [outside] = H+ [outside] + C [inside]
